Curated chemical-gene interactions, Comparative Toxicogenomics Database
Organism: Homo sapiens

Interactions in context:
- the compound binds to and results in decreased activity of NR1H4 protein (PMID 21251949)

Compound: imazapyr (MeSH C076656)
